12-Ethyl-8-isobutyl-3-vinylbacteriochlorophyllide d + H2O <=> 12-Ethyl-8-isobutylbacteriochlorophyllide d
KEGG reaction R11513

Equation:
12-Ethyl-8-isobutyl-3-vinylbacteriochlorophyllide d + H2O <=> 12-Ethyl-8-isobutylbacteriochlorophyllide d

Compounds:
* H2O (C00001, H2O)
* 12-Ethyl-8-isobutyl-3-vinylbacteriochlorophyllide d (C21429, C36H38MgN4O3)
* 12-Ethyl-8-isobutylbacteriochlorophyllide d (C21434, C36H40MgN4O4)

Substrate-product pairs:
* 12-Ethyl-8-isobutyl-3-vinylbacteriochlorophyllide d / 12-Ethyl-8-isobutylbacteriochlorophyllide d (RC02412)

Pathways:
* Porphyrin metabolism (map00860)
* Biosynthesis of secondary metabolites (map01110)

Enzymes:
* 3-vinyl bacteriochlorophyllide d 31-hydratase (EC 4.2.1.169)

Orthologs:
* 3-vinyl bacteriochlorophyllide hydratase (bchV, K13603)
